MNXR192896: capsaicin synthase

Reaction: 9-methyldecanoyl-CoA (MNXM1132337) + vanillylamine (MNXM6475) = H(+) (MNXM1) + Homodihydrocapsaicin (MNXM56623) + CoA (MNXM727276)
Mass and charge balanced.
Compounds:
- 9-methyldecanoyl-CoA (MNXM1132337; metacycM:CPD-23345), C32H52N7O17P3S, charge -4, SMILES CC(C)CCCCCCCC(=O)SCCNC(=O)CCNC(=O)[C@H](O)C(C)(C)COP(=O)([O-])OP(=O)([O-])OC[C@H]1O[C@@H](N2C=NC3=C2N=CN=C3N)[C@H](O)[C@@H]1OP(=O)([O-])[O-]
- vanillylamine (MNXM6475; chebi:149596), C8H12NO2, charge 1, SMILES COC1=C(O)C=CC(C[NH3+])=C1
- H(+) (MNXM1; mnx:PROTON), H, charge 1, SMILES [H+]
- Homodihydrocapsaicin (MNXM56623; chebi:174344), C19H31NO3, charge 0, SMILES COC1=C(O)C=CC(CNC(=O)CCCCCCCC(C)C)=C1
- CoA (MNXM727276; chebi:57287), C21H32N7O16P3S, charge -4, SMILES CC(C)(COP(=O)([O-])OP(=O)([O-])OC[C@H]1O[C@@H](N2C=NC3=C2N=CN=C3N)[C@H](O)[C@@H]1OP(=O)([O-])[O-])[C@@H](O)C(=O)NCCC(=O)NCCS
EC numbers: 2.3.2.35 (capsaicin synthase)

The same reaction in each source database:
- MetaCyc RXN-21141: 9-methyldecanoyl-CoA + vanillylamine => homodihydrocapsaicin + coenzyme A + H+
